MKH2-13 (cpd23260) in ModelSEED biochemistry

formula C76H114O2, charge 0, mass 1058.0; SMILES CC(C)=CCC/C(C)=C/CC/C(C)=C/CC/C(C)=C/CC/C(C)=C/CC/C(C)=C/CC/C(C)=C/CC/C(C)=C/CC/C(C)=C/CC/C(C)=C/CC/C(C)=C/CC/C(C)=C/CC/C(C)=C/Cc1c(C)c(O)c2ccccc2c1O; InChIKey ZLHYYDGAQJJTJL-HWRCDASFSA-N

Synonyms: 2-methyl-3-[(2E,6E,10E,14E,18E,22E,26E,30E,34E,38E,42E,46E)-3,7,11,15,19,23,27,31,35,39,43,47,51-tridecamethyldopentaconta-2,6,10,14,18,22,26,30,34,38,42,46,50-tridecaen-1-yl]naphthalene-1,4-diol; menaquinol-13

MetaCyc CPD-12130; ChEBI 84552

Formed in:
- S-Adenosyl-L-methionine + DMKH2-13 <=> S-Adenosyl-homocysteine + H+ + MKH2-13 (rxn25522, EC 2.1.1.163)
- NADPH + H+ + MK-13 <=> NADP + MKH2-13 (rxn36822, EC 1.6.5.2)
- NADH + H+ + MK-13 <=> NAD + MKH2-13 (rxn36823, EC 1.6.5.2)
Consumed in:
- Acceptor + MKH2-13 <=> MK-13 + Donor-H2 (rxn21448)